Shcbp1 (MGI:MGI:1338802)
GO-CAM causal activity model. Organism: Mus musculus.

Annotated activities:
- Shcbp1 has SH2 domain binding [direct assay: PMID 10086341]
- Shcbp1 has protein binding; input Shc1 [physical interaction: PMID 25153088]
Other statements:
- Shcbp1 has no recorded location [no data found: GO_REF:0000015]